Alterations of DNA damage response pathway: Biomarker and therapeutic strategy for cancer immunotherapy
PMC8546664

Text mining of the figure suggests these Homo sapiens genes: IRF3, TBK1, IFNE, ATM, IFNG
